MNXR157775: glucosyltransferase I LPS core synthesis

Reaction: UDP + R1 glucosyl inner core oligosaccharide lipid A with laurate = UDP-alpha-D-glucose + R1 inner core oligosaccharide lipid A E coli with laurate
Not balanced or not checked.
Compounds:
- UDP (MNXM1102128; chebi:58223), C9H11N2O12P2, charge -3, SMILES O=C1C=CN([C@@H]2O[C@H](COP(=O)([O-])OP(=O)([O-])[O-])[C@@H](O)[C@H]2O)C(=O)N1
- R1 glucosyl inner core oligosaccharide lipid A with laurate (MNXM149180; biggM:gicolipaBR1)
- UDP-alpha-D-glucose (MNXM1364019; chebi:58885), C15H22N2O17P2, charge -2, SMILES O=C1C=CN([C@@H]2O[C@H](COP(=O)([O-])OP(=O)([O-])O[C@H]3O[C@H](CO)[C@@H](O)[C@H](O)[C@H]3O)[C@@H](O)[C@H]2O)C(=O)N1
- R1 inner core oligosaccharide lipid A E coli with laurate (MNXM149182; biggM:icolipaBR1)

The same reaction in each source database:
- BiGG GLCTRB1 (glucosyltransferase I LPS core synthesis): H+ + UDP C9H11N2O12P2 + R1 glucosyl inner core oligosaccharide lipid A with laurate C135H216N2O68P4 = UDPglucose + R1 inner core oligosaccharide lipid A  E coli  with laurate C129H206N2O63P4
